Transcription factor: Nr1d2 (nuclear receptor subfamily 1, group D, member 2)
Species: Mus musculus
Database: TRRUST v2
Content: regulatory links found by sentence-based text mining and checked by hand

Activated targets (1):
- Gja1 (gap junction protein, alpha 1): PMID 22549838
